Pathway figure: GRHL2 and TGFB signaling through MAP kinase pathways
Paper: Grainyhead-like 2 (GRHL2) knockout abolishes oral cancer development through reciprocal regulation of the MAP kinase and TGF-β signaling pathways. Wei Chen, et al. Oncogenesis. 2018 May;7(5):38. PMC5938237, Fig. 8
Possible Homo sapiens genes, matched automatically to the figure's text: MAP2K7, GRHL2, SMAD3, RHOG, RAC1, MAP2K4, HRAS, KRAS, NRAS, MAPK10, RAC2, SMAD2, TGFB3, MAPK8, MAPK9, TGFB2, SMAD4, RAC3, TGFB1

Caption: Mechanistic scheme is drawn to depict the functional interaction between GRHL2 and TGF-β signaling through Erk and JNK MAP kinase signaling. The current study identified an alternative pathway by which GRHL2 regulates TGF-β signaling through activation of the MAP kinase signaling pathways. This pathway is distinct from the transcriptional regulation of the target genes, e.g., E-cadherin, hTERT, p63, and miR-200 family genes, by direct GRHL2 binding at the promoter regions
